BioModels MODEL8686121468: Noble1962_HodgkinHuxleyEquation

Publication: PMID 14480151

This a model from the article:
A modification of the Hodgkin--Huxley equations applicable to Purkinje fibre action and pace-maker potentials.
NOBLE D. J Physiol. 1962;160:317-52. 14480151 ,
Abstract:
No Abstract Available
This model was taken from the CellML repository and automatically converted to SBML.
The original model was: Noble. (1962) - version05
The original CellML model was created by:
Lloyd, Catherine, May
The University of Auckland
Auckland Bioengineering Institute


Rules and equations
- d(V_membrane)/dt = (-(i_Na + i_K + i_Leak)) / Cm
- d(m)/dt = alpha_m * (1 - m) - beta_m * m
- d(h)/dt = alpha_h * (1 - h) - beta_h * h
- d(n)/dt = alpha_n * (1 - n) - beta_n * n
- g_Na = m^3 * h * g_Na_max
- i_Na = (g_Na + 140) * (V_membrane - E_Na)
- alpha_m = 100 * (-V_sodium_channel_m_gate - 48) / (exp((-V_sodium_channel_m_gate - 48) / 15) - 1)
- beta_m = 120 * (V_sodium_channel_m_gate + 8) / (exp((V_sodium_channel_m_gate + 8) / 5) - 1)
- alpha_h = 170 * exp((-V_sodium_channel_h_gate - 90) / 20)
- beta_h = 1000 / (1 + exp((-V_sodium_channel_h_gate - 42) / 10))
- i_K = (g_K1 + g_K2) * (V_membrane + 100)
- g_K1 = 1200 * exp((-V_membrane - 90) / 50) + 15 * exp((V_membrane + 90) / 60)
- g_K2 = 1200 * n^4
- alpha_n = 0.1 * (-V_potassium_channel_n_gate - 50) / (exp((-V_potassium_channel_n_gate - 50) / 10) - 1)
- beta_n = 2 * exp((-V_potassium_channel_n_gate - 90) / 80)
- i_Leak = g_L * (V_membrane - E_L)

Parameters
V_membrane (V) = -87 millivolt; Cm = 12 microF; g_Na_max = 400000 microS; E_Na = 40 millivolt; m = 0.01; V_sodium_channel_m_gate (V) millivolt; time_sodium_channel_m_gate (time) second; h = 0.8; V_sodium_channel_h_gate (V) millivolt; time_sodium_channel_h_gate (time) second; n = 0.01; V_potassium_channel_n_gate (V) millivolt
time_potassium_channel_n_gate (time) second; g_L = 75 microS; E_L = -60 millivolt